Reaction: NADH (MNXM10) + O2 (MNXM735438) + phenyl acetate (MNXM737266) = (2-hydroxyphenyl)acetate (MNXM2160) + NAD(+) (MNXM8) + H2O (WATER)
Mass and charge balanced.
Compounds:
- NADH (MNXM10; chebi:57945), C21H27N7O14P2, charge -2, SMILES NC(=O)C1=CN([C@@H]2O[C@H](COP(=O)([O-])OP(=O)([O-])OC[C@H]3O[C@@H](N4C=NC5=C4N=CN=C5N)[C@H](O)[C@@H]3O)[C@@H](O)[C@H]2O)C=CC1
- O2 (MNXM735438; chebi:15379), O2, charge 0, SMILES O=O
- phenyl acetate (MNXM737266; chebi:8082), C8H8O2, charge 0, SMILES CC(=O)OC1=CC=CC=C1
- (2-hydroxyphenyl)acetate (MNXM2160; chebi:62423), C8H7O3, charge -1, SMILES O=C([O-])CC1=CC=CC=C1O
- NAD(+) (MNXM8; chebi:57540), C21H26N7O14P2, charge -1, SMILES NC(=O)C1=CC=C[N+]([C@@H]2O[C@H](COP(=O)([O-])OP(=O)([O-])OC[C@H]3O[C@@H](N4C=NC5=C4N=CN=C5N)[C@H](O)[C@@H]3O)[C@@H](O)[C@H]2O)=C1
- H2O (WATER; mnx:WATER), H2O, charge 0, SMILES [H]O[H]

The same reaction in each source database:
- ModelSEED: NADH + O2 + PACT = H2O + NAD + 2-Hydroxyphenylacetate

Names: R05487; rxn883_c; rxn883_v
EC numbers: 1.14.13.-
Source identifiers: ModelSEED rxn03783, ModelSEED rxn33607, ModelSEED rxn33612
MetaNetX MNXR149227
